leucomalachite green
Rattus norvegicus, Comparative Toxicogenomics Database, MeSH C015320

Leucomalachite green results in increased expression of protein:
- Cdkn1a (PMID 26558467)

Leucomalachite green results in increased phosphorylation of protein:
- Mdm2 (PMID 26558467)

Leucomalachite green results in decreased expression of protein:
- Mki67 (PMID 26558467)
